Caption: Microbiota mediates T-cell differentiation in homeostatic or pathogenic conditions. In mice under germ-free (GF) conditions, Bacteroides fragilis restores the development of the Th1-associated immune response through a bacterial product, polysaccharide A (PSA)-dependent pathway, while in mice under specific pathogen-free (SPF) conditions, PSA derived from B. fragilis induces Treg cell accumulation. Segmented filamentous bacteria (SFB) induces a Th17 immune response through adenosine 5′-triphosphate (ATP) production or serum amyloid A (SAA) produced by innate cells. Clostridium sp. promotes Treg cells through short-chain fatty acid (SCFA) production. Antigen-presenting cells (APCs) activated by cognate bacterial antigens could facilitate the generation of tissue-specific T cells derived from systemic T cells in a specific tissue environment.
Paper: Microbiota in T-cell homeostasis and inflammatory diseases. Naeun Lee, et al. Exp Mol Med. 2017 May;49(5):e340. PMC5454441, Figure 2
Pathway figure: Microbiota mediates T-cell differentiation in homeostatic or pathogenic conditions
